Pthlh: innate immunity interactions
Curated in InnateDB. Organism: Mus musculus.

- Sox2 physically associates with Pthlh gene (physical association; Pthlh DNA). chromatin immunoprecipitation assay, squamous epithelial cell, squamous cell carcinoma cell, PMID 24909994